Possible Homo sapiens genes, matched automatically to the figure's text: SDC2, MAP2K1, PTK2, MAPK1, MAPK3, MAP2K2

Caption: Syndecan-2 cytoplasmic domain regulates MMP-7 expression via protein kinase Cγ–mediated FAK/ERK signaling pathway.
Paper: Syndecan-2 cytoplasmic domain up-regulates matrix metalloproteinase-7 expression via the protein kinase Cγ–mediated FAK/ERK signaling pathway in colon cancer. Bohee Jang, et al. J Biol Chem. 2017 Sep 29;292(39):16321-16332. PMC5625061, F7
Pathway figure: Syndecan-2 cytoplasmic domain regulates MMP-7 expression via protein kinase CG–mediated FAK/ERK signaling pathway
